Pathway figure: Comparative BRAF V600E immunohistochemical expression in differentiated thyroid tumors with papillary features
Paper: Comparative BRAF V600E immunohistochemical expression in differentiated thyroid tumors with papillary features. Maha Hatem Abdul Wahid, et al. J Med Life. 2022 Apr;15(4):520-525. PMC9126461, F1
Text mining of the figure suggests these Homo sapiens genes: RAC1, RASSF1, BRAF, GRB2, ELK1

Caption: An overview of the Mitogen-activated signaling pathway kinase (MAPK) [].
